Pathway figure: Cloning and sequencing of the kedarcidin biosynthetic gene cluster from Streptoalloteichus sp. ATCC 53650 revealing new insights into biosynthesis of the enediyne family of antitumor antibiotics
Paper: Cloning and sequencing of the kedarcidin biosynthetic gene cluster from Streptoalloteichus sp. ATCC 53650 revealing new insights into biosynthesis of the enediyne family of antitumor antibiotics. Jeremy R. Lohman, et al. Mol Biosyst. ;9(3):478-491. PMC3711097, F3

Caption: Proposed biosynthetic pathway for the KED chromophore: (A) L-mycarose and kedarosamine from D-glucose-1-phosphate; (B) (R)-2-aza-3-chloro-β-tyrosine from 2-aza-phenylalanine, (C) 3-hydroxy-7,8-dimethoxy-6-isopropoxy-2-naphthoic acid from 3,6,8-trihydroxy-2-naphthoic acid; and (D) the enediyne core from acetate and a convergent assembly of the four components to yield the KED chromophore.
